# HspR regulon

Organism: Mycobacterium tuberculosis H37Rv
Source: RegPrecise 3
Regulator type: Transcription factor
Regulation mode: repressor
Size: 6 genes in 3 operons
Method: comparative genomics reconstruction; positions are relative to the first gene's start codon

Regulated operons:
- hsp. Site: TTAAGCGTGGTCGACTCAG at -88 (score 4.9). Genes: hsp (Rv0251c): Heat shock protein Hsp20.
- dnaK-grpE-dnaJ-hspR. Sites: TTGAGTGCATCAGGCTCAG at -116 (score 5.3); TTGAGCGGGGTGCACTCAT at -62 (score 5.4). Genes: dnaK (Rv0350): Chaperone protein DnaK; grpE (Rv0351): Heat shock protein GrpE; dnaJ (Rv0352): Chaperone protein DnaJ; hspR (Rv0353): Heat shock response transcriptional regulator HspR, MerR family.
- clpB. Site: TTGAGCGGAACAGACTCAA at -77 (score 5.6). Genes: clpB (Rv0384c): ATP-dependent chaperone ClpB.

Biological process: Heat shock response
Effector: Heat shock
Regulator family: MerR
Regulator locus tag: Rv0353
Regulog: HspR - Mycobacteriaceae
